(10S)-hydroxy-(12Z)-octadecenoate + NAD(+) = 10-oxo-(12Z)-octadecenoate + NADH + H(+)
Rhea reaction RHEA:75731

Left side:
- (10S)-hydroxy-(12Z)-octadecenoate [10(S)-HOME(1−)]: CHEBI:194434; formula C18H33O3, charge -1; SMILES CCCCC/C=C\C[C@@H](O)CCCCCCCCC(=O)[O-]
- NAD(+) [NAD(1−)]: CHEBI:57540; formula C21H26N7O14P2, charge -1; SMILES NC(=O)c1ccc[n+]([C@@H]2O[C@H](COP(=O)([O-])OP(=O)([O-])OC[C@H]3O[C@@H](n4cnc5c(N)ncnc54)[C@H](O)[C@@H]3O)[C@@H](O)[C@H]2O)c1
Right side:
- 10-oxo-(12Z)-octadecenoate [10-KOME(1−)]: CHEBI:194435; formula C18H31O3, charge -1; SMILES CCCCC/C=C\CC(=O)CCCCCCCCC(=O)[O-]
- NADH [NADH(2−)]: CHEBI:57945; formula C21H27N7O14P2, charge -2; SMILES NC(=O)C1=CN([C@@H]2O[C@H](COP(=O)([O-])OP(=O)([O-])OC[C@H]3O[C@@H](n4cnc5c(N)ncnc54)[C@H](O)[C@@H]3O)[C@@H](O)[C@H]2O)C=CC1
- H(+) [hydron]: CHEBI:15378; formula H, charge 1; SMILES [H+]
Reaction SMILES (left to right): CCCCC/C=C\C[C@@H](O)CCCCCCCCC(=O)[O-].NC(=O)C1=CC=C[N+]([C@@H]2O[C@H](COP(=O)([O-])OP(=O)([O-])OC[C@H]3O[C@@H](N4C=NC5=C4N=CN=C5N)[C@H](O)[C@@H]3O)[C@@H](O)[C@H]2O)=C1>>CCCCC/C=C\CC(=O)CCCCCCCCC(=O)[O-].NC(=O)C1=CN([C@@H]2O[C@H](COP(=O)([O-])OP(=O)([O-])OC[C@H]3O[C@@H](N4C=NC5=C4N=CN=C5N)[C@H](O)[C@@H]3O)[C@@H](O)[C@H]2O)C=CC1.[H+]
Status: approved, chemically balanced.

Enzymes curated in Swiss-Prot (1 proteins, 1 organisms):
- Lactiplantibacillus plantarum (Lactobacillus plantarum): cla-dh, CLA biosynthesis dehydrogenase/reductase (P0DX40; physiological direction left-to-right; experimental; PMID:24127592)

Literature: PMID:24127592
